Reaction catalysed:
- an S-polyprenyl-L-cysteine + O2 + H2O = a polyprenal + L-cysteine + H2O2
Rhea reactions: S-(2E,6E)-farnesyl-L-cysteine + O2 + H2O = (2E,6E)-farnesal + L-cysteine + H2O2 (RHEA:30231); an S-polyprenyl-L-cysteine + O2 + H2O = a polyprenal + L-cysteine + H2O2 (RHEA:53892); [(2E,6E,10E)-geranylgeranyl]-L-cysteine + O2 + H2O = (2E,6E,10E)-geranylgeranial + L-cysteine + H2O2 (RHEA:70407)
Cofactors recorded on its proteins: FAD (9)

Swiss-Prot proteins (9 in 6 organisms):
- Bos taurus (Bovine): PCYOX1 (F1N2K1), PCYOX1L (Q0P5H1)
- Homo sapiens (Human): PCYOX1 (Q9UHG3), PCYOX1L (Q8NBM8)
- Macaca fascicularis (Crab-eating macaque) (Cynomolgus monkey): PCYOX1 (Q95KC9)
- Mus musculus (Mouse): Pcyox1 (Q9CQF9), Pcyox1l (Q8C7K6)
- Pongo abelii (Sumatran orangutan) (Pongo pygmaeus abelii): PCYOX1 (Q5R748)
- Rattus norvegicus (Rat): Pcyox1 (Q99ML5)

This is EC 1.8.3.5, prenylcysteine oxidase.
Other names: prenylcysteine lyase
Class: Oxidoreductases (EC 1.-.-.-) > Acting on a sulfur group of donors (EC 1.8.-.-) > With oxygen as acceptor (EC 1.8.3.-)
Comments:
- Cleaves the thioether bond of S-prenyl-L-cysteines, such as S-farnesylcysteine and S-geranylgeranylcysteine.
- N-Acetyl-prenylcysteine and prenylcysteinyl peptides are not substrates.
- May represent the final step in the degradation of prenylated proteins in mammalian tissues.
- Formerly EC 4.4.1.18.
